Regulon: NrtR regulon
Species: Mycobacterium smegmatis str. MC2 155
Database: RegPrecise 3
Biological process: NAD biosynthesis
Effector: Adenosine diphosphate ribose
Regulator family: NrtR
Regulator locus tag: MSMEG_3198
Regulog: NrtR - Mycobacteriaceae
Regulator type: Transcription factor
Regulation mode: repressor
Size: 4 genes in 2 operons
Method: comparative genomics reconstruction; positions are relative to the first gene's start codon

Regulated operons:
- nadA-nadB-nadC. Site: GTTTTCGATTATAAGTCGAAAAC at -46 (score 7.6). Genes: nadA (MSMEG_3199): Quinolinate synthetase (EC 4.1.99.-); nadB (MSMEG_3200): L-aspartate oxidase (EC 1.4.3.16); nadC (MSMEG_3201): Quinolinate phosphoribosyltransferase [decarboxylating] (EC 2.4.2.19).
- nrtR. Site: GTTTTCGACTTATAATCGAAAAC at -50 (score 7.6). Genes: nrtR (MSMEG_3198): Nudix-related transcriptional regulator NrtR.
